Penamecillin (USAN/INN)
KEGG drug D05406

[Properties]
Formula: C19H22N2O6S
Exact mass: 406.1199
Mol weight: 406.45

[Efficacy]
Antibacterial, Cell wall biosynthesis inhibitor

[Targets]
penicillin binding protein

[Pathways of the targets]
Peptidoglycan biosynthesis (ko00550)

[Class]
Antibacterial
DG01710  beta-Lactam antibiotic
DG01713  Penicillin skeleton group
DG01480  Penicillin
DG01778  beta-Lactamase sensitive penicillin

[Classification]
Anatomical Therapeutic Chemical (ATC) classification > J ANTIINFECTIVES FOR SYSTEMIC USE > J01 ANTIBACTERIALS FOR SYSTEMIC USE > J01C BETA-LACTAM ANTIBACTERIALS, PENICILLINS > J01CE Beta-lactamase sensitive penicillins > J01CE06 Penamecillin
Drug groups > Antibacterial > DG01710  beta-Lactam antibiotic > DG01713  Penicillin skeleton group > DG01480  Penicillin
Drug groups > Antibacterial > DG01778  beta-Lactamase sensitive penicillin
Antimicrobials > Antibacterials > Cell wall biosynthesis inhibitor, beta-lactam > beta-Lactamase sensitive penicillin

[Comment]
ATC code: J01CE06

[Cross-references]
CAS: 983-85-7
PubChem: 47207081
LigandBox: D05406
NIKKAJI: J7.208G
